SNF7 (SGD:S000004015)
GO-CAM causal activity model. Organism: Saccharomyces cerevisiae S288C.

Annotated activities:
- SNF7 acts in intralumenal vesicle formation [mutant phenotype: PMID 19234443]
- SNF7 acts occurs in cytosol; part of peroxisome organization [direct assay, mutant phenotype: PMID 29588378]
- SNF7 acts in ATP export [mutant phenotype: PMID 26585826]
- SNF7 acts in late endosome to vacuole transport [mutant phenotype: PMID 9606181]
- SNF7 acts in reticulophagy [direct assay: PMID 31802527]
- SNF7 has protein binding; input RIM20 [physical interaction: PMID 15086794]
- SNF7 has protein binding; input BRO1 [physical interaction: PMID 15086794]
Other statements:
- SNF7 (located in cytoplasm) [direct assay: PMID 9606181]
- SNF7 (located in plasma membrane) [direct assay: PMID 27803246]
- SNF7 (part of ESCRT III complex) [direct assay: PMID 12194857]